SF3B6
Organism: Homo sapiens
Identifier: Q9Y3B4
Protein name: Splicing factor 3B subunit 6

Regulation collected from pathway and interaction resources:
AR (Androgen receptor) regulates transcription of SF3B6 [HTRIdb; PMID 20610535]
Binding partners, no direction known: SF3B1 [BioGRID, DIP, HINT, IntAct, Lit-BM-17; PMID 11500380, 16432215, 21062891, 27720643, 29360106, 29361316, 30315277, 32494006, 33243851, 33509932, 34822310, 35271311, 38484052, 38658629, 38778104, 12234937, 22365833]

Intercellular roles and location: intracellular